Enzyme: neopentalenolactone D synthase
EC 1.14.13.171
Class: Oxidoreductases > Acting on paired donors, with incorporation or reduction of molecular oxygen > With NADH or NADPH as one donor, and incorporation of one atom of oxygen into the other donor
Systematic name: 1-deoxy-11-oxopentalenate,NADH:oxygen oxidoreductase (neopentalenolactone-D-forming)
Also called: ptlE (gene name)

## Reaction
  1-deoxy-11-oxopentalenate + NADPH + H+ + O2 = neopentalenolactone D + NADP+ + H2O

## Reactions in KEGG
  1-Deoxy-11-oxopentalenate + NADPH + H+ + Oxygen <=> Neopentalenolactone D + NADP+ + H2O (R10155)

## Substrates
  1-deoxy-11-oxopentalenate; NADPH; H+; O2

## Products
  neopentalenolactone D; NADP+; H2O

## Pathways
  Biosynthesis of various antibiotics (map00998)
  Biosynthesis of secondary metabolites (map01110)

## Comment
  A FAD-dependent oxygenase. Isolated from the bacterium Streptomyces avermitilis. The ketone undergoes a biological Baeyer-Villiger reaction.

## Orthologs
  pentalenolactone D synthase (pntE, penE, K18091)

## History
  EC 1.14.13.171 created 2012

## References
  Seo MJ et al. Genome mining in Streptomyces. Elucidation of the role of Baeyer-Villiger monooxygenases and non-heme iron-dependent dehydrogenase/oxygenases in the final steps of the biosynthesis of pentalenolactone and neopentalenolactone. Biochemistry 50:1739-54 (2011) PMID:21250661
